Organism: Rhizobium meliloti (strain 1021) (Ensifer meliloti) (Sinorhizobium meliloti)

Member: Ureidoglycolate lyase 1, gene allA1 (RB1167), UniProt Q92UG4, EC 4.3.2.3
  (S)-ureidoglycolate = urea + glyoxylate [RHEA:11304]
  Cofactors: Ni(2+)
  Function: Catalyzes the catabolism of the allantoin degradation intermediate (S)-ureidoglycolate, generating urea and glyoxylate. Involved in the utilization of allantoin as nitrogen source.
  Evidence for the pathway: by sequence model
Member: Ureidoglycolate lyase 2, gene allA2 (RB1384), UniProt Q92TW1, EC 4.3.2.3
  (S)-ureidoglycolate = urea + glyoxylate [RHEA:11304]
  Cofactors: Ni(2+)
  Function: Catalyzes the catabolism of the allantoin degradation intermediate (S)-ureidoglycolate, generating urea and glyoxylate. Involved in the utilization of allantoin as nitrogen source.
  Evidence for the pathway: by sequence model

Sub-pathway: (S)-ureidoglycolate from allantoate (aminidohydrolase route)
Step 1 of 1: Probable allantoicase, gene alc (RB0787), UniProt Q92VC1, EC 3.5.3.4
  allantoate + H2O = (S)-ureidoglycolate + urea [RHEA:11016]
  Evidence for the pathway: by sequence model

Pathway: (S)-allantoin degradation (nitrogen metabolism) in Rhizobium meliloti (strain 1021) (Ensifer meliloti) (Sinorhizobium meliloti).
